SETD1A: innate immunity interactions
Curated in InnateDB. Organism: Homo sapiens.

- Complex of 4 interactors (physical association). anti bait coimmunoprecipitation, epithelial cell, cervical cancer cell line, PMID 20622854; molecular sieving, PMID 20622854
- SETD1A interacts with CCNE1 (physical association; CCNE1 dna). chromatin immunoprecipitation assay, epithelial cell, cervical cancer cell line, PMID 20622854
- SETD1A interacts with CDC25A (physical association; CDC25A dna). chromatin immunoprecipitation assay, epithelial cell, cervical cancer cell line, PMID 20622854
- SETD1A interacts with E2F1 (physical association). chromatin immunoprecipitation assay, epithelial cell, cervical cancer cell line, PMID 20622854
- SETD1A interacts with RBL1 (physical association). chromatin immunoprecipitation assay, epithelial cell, cervical cancer cell line, PMID 20622854